A KEGG ortholog group

## Pathways
  Longevity regulating pathway - worm (map04212)
  Longevity regulating pathway - multiple species (map04213)
  Maturity onset diabetes of the young (map04950)

## Functional classification
  KEGG Orthology (KO) > Brite Hierarchies > Protein families: genetic information processing > Transcription factors
  Transcription factors > Eukaryotic type > Helix-turn-helix > Fork head/winged helix developmental regulators

Name of this ortholog: forkhead box protein A2, hepatocyte nuclear factor 3-beta
KEGG ortholog K08035
Symbol: FOXA2, HNF3B

## Genes in model organisms
  Homo sapiens (human): FOXA2
  Mus musculus (house mouse): Foxa2
  Drosophila melanogaster (fruit fly): fkh
  Caenorhabditis elegans (nematode): pha-4
  Rattus norvegicus (rat): Foxa2
  Danio rerio (zebrafish): foxa2

## References
  Ferri AL et al. Foxa1 and Foxa2 regulate multiple phases of midbrain dopaminergic neuron development in a dosage-dependent manner. Development 134:2761-9 (2007) doi:10.1242/dev.000141
